One subsystem of OptFlux repository model iTT548, a genome-scale metabolic model of an organism that the file does not name: 1 reaction.

1. ATP Maintenance
   Adenosine 5'-triphosphate (ATP) + H2O → Adenosine 5'-diphosphate (ADP) + Orthophosphate + Hydron  (cytoplasm)

Subsystem: Uassigned